Coenzyme A biosynthesis in Bacillus cereus (strain AH187)

Class: Cofactor biosynthesis

Sub-pathway: CoA from (R)-pantothenate
Step 1 of 5: Type III pantothenate kinase, gene coaX (BCAH187_A0077), UniProt B7HPX7, EC 2.7.1.33
  (R)-pantothenate + ATP = (R)-4'-phosphopantothenate + ADP + H(+) [RHEA:16373]
  Cofactors: NH4(+), K(+)
  Location: Cytoplasm
  Function: Catalyzes the phosphorylation of pantothenate (Pan), the first step in CoA biosynthesis.
  Evidence for the pathway: by sequence model
Step 4 of 5: Phosphopantetheine adenylyltransferase, gene coaD (BCAH187_A4041), UniProt B7HMA9, EC 2.7.7.3
  (R)-4'-phosphopantetheine + ATP + H(+) = 3'-dephospho-CoA + diphosphate [RHEA:19801]
  Cofactors: Mg(2+)
  Location: Cytoplasm
  Evidence for the pathway: by sequence model
